# References for The Spider Toxin (STx2) Family (TC 8.B.12)

Liu, Z., J. Dai, L. Dai, M. Deng, Z. Hu, W. Hu, and S. Liang. (2006). Function and solution structure of Huwentoxin-X, a specific blocker of N-type calcium channels, from the Chinese bird spider Ornithoctonus huwena. J. Biol. Chem. 281: 8628-8635.
Matavel, A., C. Fleury, L.C. Oliveira, F. Molina, M.E. de Lima, J.S. Cruz, M.N. Cordeiro, M. Richardson, C.H. Ramos, and P.S. Beirão. (2009). Structure and activity analysis of two spider toxins that alter sodium channel inactivation kinetics. Biochemistry 48: 3078-3088.
Souza, A.H., J. Ferreira, M.d.o.N. Cordeiro, L.B. Vieira, C.J. De Castro, G. Trevisan, H. Reis, I.A. Souza, M. Richardson, M.A. Prado, V.F. Prado, and M.V. Gomez. (2008). Analgesic effect in rodents of native and recombinant Ph alpha 1beta toxin, a high-voltage-activated calcium channel blocker isolated from armed spider venom. Pain 140: 115-126.
Vassilevski, A.A., M.Y. Sachkova, A.A. Ignatova, S.A. Kozlov, A.V. Feofanov, and E.V. Grishin. (2013). Spider toxins comprising disulfide-rich and linear amphipathic domains: a new class of molecules identified in the lynx spider Oxyopes takobius. FEBS J. 280: 6247-6261.
Vieira, L.B., C. Kushmerick, H.J. Reis, C.R. Diniz, M.N. Cordeiro, M.A. Prado, E. Kalapothakis, M.A. Romano-Silva, and M.V. Gomez. (2003). PnTx3-6 a spider neurotoxin inhibits K+-evoked increase in [Ca2+](i) and Ca2+-dependent glutamate release in synaptosomes. Neurochem Int 42: 277-282.
Vieira, L.B., C. Kushmerick, M.E. Hildebrand, E. Garcia, A. Stea, M.N. Cordeiro, M. Richardson, M.V. Gomez, and T.P. Snutch. (2005). Inhibition of high voltage-activated calcium channels by spider toxin PnTx3-6. J Pharmacol Exp Ther 314: 1370-1377.